Candidate Homo sapiens genes, from OCR of the figure and alias matching: TRPA1, TLR2, IL16, KLK5

Caption: Schematic representation of the pathophysiology of rosaceaThe main triggers of rosacea include PAMPs, as well as environmental, dietary, and psychological factors. These stimuli activate TLR2, expressed on macrophages, mast cells, and keratinocytes (shown in blue). TLR2 activation initiates the NF-κB signaling pathway, resulting in the production of chemokines, cytokines, and AMPs. Among these, the cathelicidin LL-37 requires activation by the serine protease KLK-5, both of which are primarily derived from mast cells. LL-37 further stimulates mast cells, driving chemotaxis, degranulation, and pro-inflammatory cytokine release, thereby creating a positive feedback loop. Additionally, LL-37 activates the JAK/STAT pathway, amplifying cytokine release and sustaining cutaneous inflammation. Beyond immune activation, environmental, nutritional, and emotional factors also contribute to neurovascular hyperreactivity by stimulating TRPV1 and TRPA1 channels. This leads to the release of vasoactive peptides, which promote flushing and stinging sensations.PAMPS: pathogen-associated molecular patterns, TLR2: Toll-like receptor 2, NF-κB: nuclear factor-kappa B, AMPs: antimicrobial peptides, JAK/STAT: Janus kinase/signal transducers and activators of transcription, TRPV1: transient receptor potential vanilloid 1, TRPA1: transient receptor potential ankyrin 1, KLK-5: kallikrein 5Created by the authors using BioRender.com
Paper: The Role of Biotics in Rosacea: A Narrative Review. Alexander Muacevic, et al. Cureus. 2026 Mar 24;18(3). PMC13106664, F1
Pathway figure: Pathophysiology of rosacea
